Curated chemical-gene interactions, Comparative Toxicogenomics Database
Organism: Sus scrofa

Interactions in context:
- the compound inhibits the reaction [Cyclosporine affects the localization of BAX protein] (PMID 19523970)
- the compound inhibits the reaction [Cyclosporine results in increased expression of CASP6 mRNA] (PMID 19523970)
- the compound inhibits the reaction [Cyclosporine affects the localization of CYCS protein] (PMID 23347876)
- the compound inhibits the reaction [Cyclosporine results in increased expression of DNM1L protein] (PMID 23347876)
- the compound inhibits the reaction [Cyclosporine results in decreased expression of MFN2 protein] (PMID 23347876)
- the compound inhibits the reaction [Cyclosporine results in decreased expression of OPA1 protein] (PMID 23347876)
- the compound inhibits the reaction [Linoleic Acid results in increased activity of PPARG protein] (PMID 15051824)

Effects on cell and tissue processes:
- the compound inhibits the reaction [Cyclosporine affects glutathione metabolic process], in LLC-PK1 Cells (PMID 23347876)
- the compound results in decreased membrane lipid catabolic process, in Liver (PMID 14569408)
- the compound inhibits the reaction [Cyclosporine results in increased mitochondrial fission], in LLC-PK1 Cells, Mitochondria (PMID 23347876)
- the compound inhibits the reaction [Cyclosporine affects negative regulation of mitochondrial membrane potential], in LLC-PK1 Cells (PMID 23347876)
- the compound inhibits the reaction [Cyclosporine results in increased pore complex assembly], in LLC-PK1 Cells, Mitochondrial Membranes (PMID 23347876)
- the compound inhibits the reaction [Cyclosporine affects positive regulation of apoptotic process], in LLC-PK1 Cells (PMID 23347876)
- the compound inhibits the reaction [Cyclosporine affects positive regulation of release of cytochrome c from mitochondria], in LLC-PK1 Cells (PMID 23347876)
- the compound inhibits the reaction [Cyclosporine affects regulation of reactive oxygen species metabolic process], in LLC-PK1 Cells (PMID 23347876)

Compound: Vitamin E (MeSH D014810)
